A human disease entry

Genes
- (HRPT1/2) CDC73 (cell division cycle 73)
- (NSHPT) CASR (calcium sensing receptor)
- (HRPT4) GCM2 (glial cells missing transcription factor 2)
- MEN1 (menin 1)

Pathways
- Parathyroid hormone synthesis, secretion and action (hsa04928)

Networks
- CaSR-PTH signaling (nt06318)

Drugs
- Cinacalcet hydrochloride

This disease is Primary hyperparathyroidism.
KEGG disease H00246
Also called: Familial hyperparathyroidism
Category: Endocrine and metabolic disease

Familial hyperparathyroidism (HRPT) is characterized by parathyroid adenoma and hyperplasia with hypersecretion of parathyroid hormone and hypercalcaemia. It is caused by mutation in the HRPT2 (CDC73 or Parafibromin) gene that also causes the hyperparathyroidism-jaw tumor syndrome. Sporadic cases are also known to occur with somatic mutations within the MEN1 gene.

Classification
- Human diseases in ICD-11 classification > 05 Endocrine, nutritional or metabolic diseases > Endocrine diseases > Disorders of the parathyroids or parathyroid hormone system > 5A51  Hyperparathyroidism
- Pathway-based classification of diseases > Endocrine system > nt06318  CaSR-PTH signaling

Cross-references
- ICD-11: 5A51.0
- MeSH: D049950
- OMIM: 145000 145001 239200 617343

References
- Cetani F et al. Hyperparathyroidism 2 gene (HRPT2, CDC73) and parafibromin studies in two patients with primary hyperparathyroidism and uncertain pathological assessment. J Endocrinol Invest 31:900-4 (2008) doi:10.1007/BF03346439
- DeLellis RA et al. Primary hyperparathyroidism: a current perspective. Arch Pathol Lab Med 132:1251-62 (2008) doi:10.1043/1543-2165(2008)132[1251:PHACP]2.0.CO;2
- Wang PF et al. HRPT2, a tumor suppressor gene for hyperparathyroidism-jaw tumor syndrome. Horm Metab Res 37:380-3 (2005) doi:10.1055/s-2005-870150
- Guan B et al. GCM2-Activating Mutations in Familial Isolated Hyperparathyroidism. Am J Hum Genet 99:1034-1044 (2016) doi:10.1016/j.ajhg.2016.08.018
